Organism: Bacillus subtilis 168
Source: SubtiWiki

Genes in order:
1. glcD (BSU_28680): probably glycolate oxidase subunit
2. glcF (BSU_28690): probable glycolate oxidase, iron-sulfur subunit

Operon: glcD to glcF operon
